# hsa-miR-3074-5p

Organism: Homo sapiens
Source: DIANA-TarBase

Experimentally supported targets (8):
- RBL1 (RB transcriptional corepressor like 1)
- AUTS2 (activator of transcription and developmental regulator AUTS2)
- SAMD9L (sterile alpha motif domain containing 9 like)
- BCL2 (BCL2 apoptosis regulator)
- SP100 (SP100 nuclear body protein)
- ZNF600 (zinc finger protein 600)
- TIPARP (TCDD inducible poly(ADP-ribose) polymerase)
- CTDSPL2 (CTD small phosphatase like 2)
